NRG3 (HGNC:7999)
Organism: Homo sapiens
Type: Gene Ontology causal activity model
Gene products: NRG3

Activities:
1. activity of NRG3 [direct assay: PMID 12466964]
   is causally upstream of or within ERBB4 signaling pathway [direct assay: PMID 12466964]

2. receptor ligand activity, enabled by NRG3 [direct assay: PMID 12466964]
Other statements:
- NRG3 (located in extracellular region) [direct assay: PMID 12466964]